A human signalling or metabolic network element (an asterisk marks a variant)

Definition:
Gal -- GALM >> GALK1 >> GALT >> GALE*

Steps:
1) Gal (D-Galactose) is processed by GALM, then GALK1, then GALT.
2) The mutant GALE* fails to act on the product of GALT.

Variants:
2582v1 (GALE*)  GALE deficiency

Metabolites:
D-Galactose (C00124)

Genes:
GALM; galactose mutarotase (GeneID 130589)
GALK1; galactokinase 1 (GeneID 2584)
GALT; galactose-1-phosphate uridylyltransferase (GeneID 2592)
GALE; UDP-galactose-4-epimerase (GeneID 2582)

This network is GALE deficiency in galactose degradation.
KEGG network element N00848, Homo sapiens
Type: Variant

Network maps:
Galactose degradation (nt06023)

Diseases:
Galactosemia (H00070)
Galactose epimerase deficiency (H02010)

References:
Alano A et al. Molecular characterization of a unique patient with epimerase-deficiency galactosaemia. J Inherit Metab Dis 21:341-50 (1998) PMID:9700591
